Causal activity model. Organism: Saccharomyces cerevisiae S288C.

1. activity of NST1 [genetic interaction: PMID 34347506]
   is causally upstream of or within negative regulation of translation [genetic interaction: PMID 34347506]
Other statements:
- NST1 (located in P-body (existence starts and ends during G1 to G0 transition; existence starts and ends during cellular response to glucose starvation)) [direct assay: PMID 34347506]

Gene products: NST1

Model: NST1 Scer is a P-body protein that inhibits translation